Curated chemical-gene interactions, Comparative Toxicogenomics Database (part 2 of 2)
Organism: Rattus norvegicus

- the compound affects fatty acid metabolic process, in Serum (PMID 29641977)
- the compound affects fatty acid metabolic process, in Uterus (PMID 29641977)
- [the compound affects fatty acid metabolic process] which affects the abundance of Carnitine, in Urine (PMID 29641977)
- [the compound affects fatty acid metabolic process] which results in decreased abundance of indole-3-acetonitrile, in Uterus (PMID 29641977)
- [the compound affects fatty acid metabolic process] which results in increased abundance of Acetylcarnitine, in Urine (PMID 29641977)
- [the compound affects fatty acid metabolic process] which results in increased abundance of Acetylcarnitine, in Serum (PMID 29641977)
- [the compound affects fatty acid metabolic process] which results in increased abundance of Carnitine, in Serum (PMID 29641977)
- [the compound affects fatty acid metabolic process] which results in increased abundance of hexanoylcarnitine, in Urine (PMID 29641977)
- [the compound affects fatty acid metabolic process] which results in increased abundance of hexanoylcarnitine, in Serum (PMID 29641977)
- [the compound affects fatty acid metabolic process] which results in increased abundance of indole-3-acetonitrile, in Urine (PMID 29641977)
- [the compound affects fatty acid metabolic process] which results in increased abundance of indole-3-acetonitrile, in Serum (PMID 29641977)
- [the compound affects fatty acid metabolic process] which results in increased abundance of myristoylcarnitine, in Urine (PMID 29641977)
- [the compound affects fatty acid metabolic process] which results in increased abundance of octanoylcarnitine, in Urine (PMID 29641977)
- the compound results in decreased glucose homeostasis, in Serum (PMID 29641977)
- [the compound results in decreased glucose homeostasis] which results in decreased abundance of Blood Glucose, in Serum (PMID 29641977)
- the compound affects glutathione metabolic process, in Liver (PMID 29641977)
- [the compound affects glutathione metabolic process] which results in decreased abundance of Glutathione, in Liver (PMID 29641977)
- nobiletin inhibits the reaction [the compound results in decreased glutathione peroxidase activity], in Testis (PMID 32815738)
- the compound results in decreased glutathione peroxidase activity, in Testis (PMID 32815738)
- Acetylcysteine inhibits the reaction [the compound results in increased lipid oxidation], in Serum (PMID 27832966)
- Acetylcysteine inhibits the reaction [[the compound results in increased lipid oxidation] which results in increased abundance of Malondialdehyde], in Serum (PMID 27832966)
- nobiletin inhibits the reaction [[the compound results in increased lipid oxidation] which results in increased abundance of Thiobarbituric Acid Reactive Substances] (PMID 32815738)
- the compound affects lipid oxidation, in Brain (PMID 37466128)
- [the compound affects lipid oxidation] which results in increased abundance of Malondialdehyde, in Brain (PMID 37466128)
- the compound results in increased lipid oxidation, in Serum (PMID 27832966)
- the compound results in increased lipid oxidation, in Liver (PMID 29641977)
- the compound results in increased lipid oxidation, in Hippocampus (PMID 30481583)
- the compound results in increased lipid oxidation (PMID 32815738)
- [the compound results in increased lipid oxidation] which results in increased abundance of 4-hydroxy-2-nonenal, in Hippocampus (PMID 30481583)
- [the compound results in increased lipid oxidation] which results in increased abundance of Malondialdehyde, in Serum (PMID 27832966)
- [the compound results in increased lipid oxidation] which results in increased abundance of Malondialdehyde, in Liver (PMID 29641977)
- [the compound results in increased lipid oxidation] which results in increased abundance of Thiobarbituric Acid Reactive Substances (PMID 32815738)
- thymoquinone inhibits the reaction [[the compound affects lipid oxidation] which results in increased abundance of Malondialdehyde], in Brain (PMID 37466128)
- the compound results in decreased localization of cell, in Hippocampus, Neurons (PMID 35662570)
- the compound results in decreased locomotory behavior (PMID 30629985)
- the compound affects lysosome organization, in Thyroid Gland, Lysosomes (PMID 34464681)
- the compound results in decreased maintenance of synapse structure, in Hippocampus (PMID 30629985)
- the compound results in increased membrane lipid catabolic process, in Testis, Mitochondria (PMID 15282959)
- the compound results in increased membrane lipid catabolic process, in Testis, Microsomes (PMID 15282959)
- the compound affects mitochondrion organization, in Thyroid Gland, Mitochondria (PMID 34464681)
- the compound results in decreased negative regulation of mitochondrion organization, in Hippocampus (PMID 30629985)
- the compound results in increased negative regulation of superoxide dismutase activity, in Liver (PMID 29641977)
- the compound results in increased negative regulation of the force of heart contraction by chemical signal, in Heart (PMID 26070386)
- the compound results in decreased neural precursor cell proliferation, in Dentate Gyrus (PMID 39111523)
- [the compound results in decreased neural precursor cell proliferation] which results in decreased expression of MKI67 protein, in Dentate Gyrus (PMID 39111523)
- [the compound results in decreased neural precursor cell proliferation] which results in decreased expression of SOX2 protein, in Dentate Gyrus (PMID 39111523)
- the compound affects neurogenesis, in Fetus, Hypothalamus, Cells, Cultured (PMID 17761398)
- the compound affects neuron development, in Dentate Gyrus (PMID 39111523)
- the compound affects nucleus organization, in Thyroid Gland, Cell Nucleus (PMID 34464681)
- the compound affects ornithine metabolic process, in Urine (PMID 29641977)
- the compound affects ornithine metabolic process, in Serum (PMID 29641977)
- the compound affects ornithine metabolic process, in Uterus (PMID 29641977)
- the compound affects ornithine metabolic process, in Ovary (PMID 29641977)
- [the compound affects ornithine metabolic process] which results in decreased abundance of glycocyamine, in Urine (PMID 29641977)
- [the compound affects ornithine metabolic process] which results in decreased abundance of glycocyamine, in Uterus (PMID 29641977)
- [the compound affects ornithine metabolic process] which results in decreased abundance of glycocyamine, in Ovary (PMID 29641977)
- [the compound affects ornithine metabolic process] which results in increased abundance of glycocyamine, in Serum (PMID 29641977)
- Curcumin inhibits the reaction [the compound results in decreased ossification], in Fetus (PMID 34219512)
- the compound results in decreased ossification, in Fetus (PMID 34219512)
- Curcumin inhibits the reaction [the compound results in decreased placenta development], in Fetus (PMID 34219512)
- the compound results in decreased placenta development, in Fetus (PMID 34219512)
- Acetylcysteine inhibits the reaction [the compound results in increased positive regulation of apoptotic process], in Testis (PMID 27832966)
- the compound results in increased positive regulation of apoptotic process, in Testis (PMID 27832966)
- the compound results in increased positive regulation of autophagy, in Testis (PMID 27832966)
- the compound results in increased positive regulation of cytokine production involved in inflammatory response, in Prefrontal Cortex (PMID 32240654)
- the compound results in increased positive regulation of cytokine production involved in inflammatory response, in Intestines (PMID 32240654)
- the compound results in increased positive regulation of cytokine production involved in inflammatory response, in Serum (PMID 32240654)
- the compound results in increased positive regulation of inflammatory response, in Gastric Mucosa (PMID 35998786)
- the compound results in increased positive regulation of microglial cell activation, in Hippocampus (PMID 30481583)
- the compound results in increased positive regulation of necrotic cell death, in Hippocampus, Neurons (PMID 35662570)
- the compound results in increased positive regulation of nitric oxide biosynthetic process, in Hippocampus (PMID 30481583)
- the compound results in increased positive regulation of prostaglandin biosynthetic process, in Hippocampus (PMID 30481583)
- [the compound results in increased positive regulation of prostaglandin biosynthetic process] which results in increased abundance of Dinoprostone, in Hippocampus (PMID 30481583)
- the compound results in increased positive regulation of protein import into nucleus, in Hippocampus (PMID 30481583)
- [the compound results in increased positive regulation of protein import into nucleus] which affects the localization of RELA protein, in Hippocampus (PMID 30481583)
- lycium barbarum polysaccharide inhibits the reaction [[the compound co-treated with octylphenol] results in increased positive regulation of reactive oxygen species biosynthetic process], in PC12 Cells (PMID 38642822)
- [the compound co-treated with octylphenol] results in increased positive regulation of reactive oxygen species biosynthetic process, in PC12 Cells (PMID 38642822)
- lycium barbarum polysaccharide affects the reaction [[the compound co-treated with octylphenol] results in increased positive regulation of serotonin secretion], in PC12 Cells (PMID 38642822)
- [the compound co-treated with octylphenol] results in increased positive regulation of serotonin secretion, in PC12 Cells (PMID 38642822)
- the compound results in decreased positive regulation of superoxide dismutase activity, in Serum (PMID 27832966)
- 4-(6-bromo-1,3-benzodioxol-5-yl)-3a,4,5,9b-3H-cyclopenta(c)quinoline inhibits the reaction [the compound results in increased positive regulation of the force of heart contraction by chemical signal], in Heart (PMID 26070386)
- GPER1 protein promotes the reaction [the compound results in increased positive regulation of the force of heart contraction by chemical signal], in Heart (PMID 26070386)
- the compound results in increased positive regulation of the force of heart contraction by chemical signal, in Heart (PMID 26070386)
- the compound affects potassium ion transport, in Pituitary Gland, Cell Line (PMID 23376477)
- the compound affects regulation of calcium ion transmembrane transport via high voltage-gated calcium channel, in Pituitary Gland, Cell Line (PMID 23376477)
- the compound affects regulation of membrane potential, in Pituitary Gland, Cell Line (PMID 23376477)
- the compound affects response to environmental enrichment (PMID 37466128)
- thymoquinone inhibits the reaction [the compound affects response to environmental enrichment] (PMID 37466128)
- the compound affects response to insulin, in Serum (PMID 29641977)
- the compound results in increased response to oxidative stress, in Testis, Mitochondria (PMID 15282959)
- the compound results in increased response to oxidative stress, in Testis, Microsomes (PMID 15282959)
- Vitamin E inhibits the reaction [the compound results in increased response to oxidative stress], in Testis, Microsomes (PMID 15282959)
- Vitamin E inhibits the reaction [the compound results in increased response to oxidative stress], in Testis, Mitochondria (PMID 15282959)
- Acetylcysteine inhibits the reaction [the compound results in decreased spermatid development], in Epididymis (PMID 27832966)
- the compound results in decreased spermatid development, in Epididymis (PMID 27832966)
- nobiletin inhibits the reaction [the compound results in decreased spermatogenesis], in Epididymis (PMID 32815738)
- the compound results in decreased spermatogenesis, in Epididymis (PMID 32815738)
- the compound results in decreased sperm motility, in Epididymis (PMID 32815738)
- nobiletin inhibits the reaction [the compound results in decreased superoxide dismutase activity], in Testis (PMID 32815738)
- the compound results in decreased superoxide dismutase activity, in Testis (PMID 32815738)
- nobiletin inhibits the reaction [[the compound affects testosterone biosynthetic process] which results in decreased abundance of Testosterone], in Plasma (PMID 32815738)
- the compound affects testosterone biosynthetic process, in Plasma (PMID 32815738)
- [the compound affects testosterone biosynthetic process] which results in decreased abundance of Testosterone, in Plasma (PMID 32815738)
- Acetylcysteine inhibits the reaction [the compound results in decreased testosterone secretion], in Serum (PMID 27832966)
- the compound results in decreased testosterone secretion, in Serum (PMID 27832966)
- the compound affects thyroid hormone metabolic process, in Serum (PMID 34464681)
- [the compound affects thyroid hormone metabolic process] which results in decreased abundance of Thyroxine, in Serum (PMID 34464681)
- [the compound affects thyroid hormone metabolic process] which results in increased abundance of Triiodothyronine, in Serum (PMID 34464681)
- the compound affects tryptophan metabolic process, in Urine (PMID 29641977)
- the compound affects tryptophan metabolic process, in Serum (PMID 29641977)
- the compound affects tryptophan metabolic process, in Ovary (PMID 29641977)
- [the compound affects tryptophan metabolic process] which affects the abundance of Serotonin, in Urine (PMID 29641977)
- [the compound affects tryptophan metabolic process] which results in decreased abundance of Serotonin, in Ovary (PMID 29641977)
- [the compound affects tryptophan metabolic process] which results in increased abundance of Serotonin, in Serum (PMID 29641977)
- [beta-Naphthoflavone results in increased xenobiotic catabolic process] which results in increased metabolism of the compound, in Liver, Microsomes (PMID 9817083)
- [Clofibrate results in increased xenobiotic catabolic process] which results in increased metabolism of the compound, in Liver, Microsomes (PMID 9817083)
- [Cytochrome P-450 Enzyme Inhibitors results in decreased xenobiotic catabolic process] which results in decreased metabolism of the compound, in Liver, Microsomes (PMID 9817083)
- [Dexamethasone results in increased xenobiotic catabolic process] which results in increased metabolism of the compound, in Liver, Microsomes (PMID 9817083)
- [Ethanol results in increased xenobiotic catabolic process] which results in increased metabolism of the compound, in Liver, Microsomes (PMID 9817083)
- [NADP results in increased xenobiotic catabolic process] which results in increased metabolism of the compound, in Liver, Microsomes (PMID 9817083)
- [Phenobarbital results in increased xenobiotic catabolic process] which results in increased metabolism of the compound, in Liver, Microsomes (PMID 9817083)
- [Piperonyl Butoxide results in decreased xenobiotic catabolic process] which results in decreased metabolism of the compound, in Liver, Microsomes (PMID 9817083)
- [Proadifen results in decreased xenobiotic catabolic process] which results in decreased metabolism of the compound, in Liver, Microsomes (PMID 9817083)

Compound: nonylphenol (MeSH C025256)
